Pathway figure: Structure of Notch receptor and DSL ligands
Paper: Ubiquitinations in the Notch Signaling Pathway. Julien Moretti, et al. Int J Mol Sci. 2013 Mar;14(3):6359-6381. PMC3634445, F1

Caption: Structure of Notch receptor and DSL ligands. EGF: Epidermal Growth Factor-like repeats; LNR: Lin-12 Notch Region; RAM: RBPJ-Associated Molecule; PEST: Proline (P), Glutamic Acid (E), Serine (S) et Threonine (T); PBM: PDZ Binding Motif; DSL: Delta, Serrate, Lag-2; Cys: Cysteine.
